# Acrylic acid <=> Propanoate
KEGG reaction R13556

[Equation]
Acrylic acid <=> Propanoate

[Compounds]
  Propanoate (C00163, C3H6O2)
  Acrylic acid (C00511, C3H4O2)

[Substrate-product pairs]
  Propanoate / Acrylic acid (RC03601)

[Pathways]
  Sulfur metabolism (map00920)
  Metabolic pathways (map01100)
  Microbial metabolism in diverse environments (map01120)

[Enzymes]
  (EC 1.3.-.-)

[Orthologs]
  acrylate reductase flavoprotein subunit (ardA, K28483)
  acrylate reductase cytochrome subunit (ardB, K28484)

[Comment]
  acrylate reductase
  unclear reaction

[References]
  Bertsova YV et al. Acrylate Reductase of an Anaerobic Electron Transport Chain of the Marine  Bacterium Shewanella woodyi. Biochemistry (Mosc) 89:701-710 (2024) PMID:38831506
